Automatic matches of the figure's words to Homo sapiens gene names (unchecked): FGR, NLRP3, IL18

Caption: The inflammatory cascade in bronchopulmonary dysplasia pathogenesis. The schematic illustrates the “multiple hit” hypothesis where prenatal factors (e.g., chorioamnionitis, FGR) and postnatal insults (e.g., VILI, hyperoxia, sepsis) act as cumulative triggers. These insults are sensed by Toll‐like receptors (TLRs) and ROS sensors on airway/alveolar epithelial cells, macrophages, and neutrophils. This activation triggers intracellular signaling amplification via the NF‐κB pathway and NLRP3 inflammasome assembly. The consequent release of pro‐inflammatory cytokines (IL‐1β, IL‐6, IL‐8, TNF‐α), reactive oxygen species (ROS), and proteases creates a toxic microenvironment. Crucially, this inflammatory milieu actively disrupts essential lung developmental pathways: inhibiting VEGF signaling (angiogenesis) and Wnt signaling (alveolarization), while dysregulating TGF‐β signaling (promoting fibrosis). This molecular disruption leads to the hallmark pathological outcomes of “new” BPD: alveolar simplification and vascular dysregulation
Paper: The Inflammatory Nexus of Bronchopulmonary Dysplasia: From Molecular Pathways to Precision Therapeutics. Fei Wang, et al. Mediators Inflamm. 2026;2026(NA). PMC13058723, F2
Pathway figure: Inflammatory cascade in bronchopulmonary dysplasia pathogenesis
